Ligand: Sema3d
Organism: Mus musculus
Protein name: Semaphorin-3D

Receptors in cell-cell communication lists:
1. Nrp1 (Neuropilin-1): listed by Baccin 2020, Cain 2020, CellTalkDB, ConnectomeDB2025, OmniPath ligrecextra, Skelly 2018; inferred from the human pair; secreted ligand; curators' verdict: correct; PMID 22948112, 15456815, 27799363, 27439112
2. Nrp1+Plxna1: listed by CellChatDB v2, LIANA mouse consensus; SEMA3 signalling; secreted signaling; PMID 27533782
3. Nrp1+Plxna2: listed by CellChatDB v2, LIANA mouse consensus; SEMA3 signalling; secreted signaling; PMID 27533782
4. Nrp1+Plxna3: listed by CellChatDB v2, LIANA mouse consensus; SEMA3 signalling; secreted signaling; PMID 27533782
5. Nrp1+Plxna4: listed by CellChatDB v2, LIANA mouse consensus; SEMA3 signalling; secreted signaling; PMID 27533782
6. Nrp2+Plxna1: listed by CellChatDB v2, LIANA mouse consensus; SEMA3 signalling; secreted signaling; PMID 27533782
7. Nrp2+Plxna2: listed by CellChatDB v2, LIANA mouse consensus; SEMA3 signalling; secreted signaling; PMID 27533782
8. Nrp2+Plxna3: listed by CellChatDB v2, LIANA mouse consensus; SEMA3 signalling; secreted signaling; PMID 27533782
9. Nrp2+Plxna4: listed by CellChatDB v2, LIANA mouse consensus; SEMA3 signalling; secreted signaling; PMID 27533782
10. Plxnd1 (Plexin-D1): listed by ConnectomeDB2025, LIANA mouse consensus; PMID 26243191, 27799363
11. Nrp2 (Neuropilin-2): listed by ConnectomeDB2025; inferred from the human pair; PMID 15456815
12. Plxnb3 (Plexin-B3): listed by ConnectomeDB2025; inferred from the human pair; PMID 38628398